Curated chemical-gene interactions, Comparative Toxicogenomics Database
Organism: Gallus gallus

Interactions in context:
- the compound binds to and results in increased activity of VDR protein (PMID 21291553)

Compound: Lithocholic Acid (MeSH D008095)
